Operon: minCDE
Species: Escherichia coli K-12 MG1655
Database: RegulonDB 14.5
Location: 1224279-1226080, reverse strand
Promoter sequences: the transcription start is the capital letter

Genes in order:
1. minC (b1176): Z-ring positioning protein MinC
2. minD (b1175): Z-ring positioning protein MinD
3. minE (b1174): Z-ring positioning protein MinE

Transcription units:
- minC, minD, minE. Unrated evidence, PMID 2137246.
